A drug

Efficacy:
Respiratory stimulant, Surfactant

This drug is Lucinactant (USAN).
KEGG drug D04792
Also called: Surfaxin (TN)

Classification:
New drug approvals in the USA [br08319.html] > New molecular entities and new therapeutic biological products
New drug approvals in the USA, Europe and Japan [br08328.html] > Approval dates by FDA, EMA and PMDA

Comment:
Treatment of respiratory distress syndrome (RDS) in adults, Treatment and prevention of RDS in infants
Lucinactant structure containing sinapultide

Cross-references:
CAS: 825600-90-6
PubChem: 47206602
